ModelSEED model template for mycobacteria. Each reaction is followed by the functional roles that bring it into a model.

H2O + Perillyl-CoA <=> 2-Hydroxy-4-isopropenylcyclohexane-1-carboxyl-CoA (rxn04237; conditional)
H2O + 4-Isopropenyl-2-oxy-cyclohexanecarboxyl-CoA <=> H+ + 3-Isopropenylpimelyl-CoA (rxn04238; conditional)
H2O + NAD + cis-2-Methyl-5-isopropylhexa-2,5-dienal <=> NADH + 2 H+ + cis-2-Methyl-5-isopropylhexa-2,5-dienoic acid (rxn04270; conditional)
ATP + CoA + cis-2-Methyl-5-isopropylhexa-2,5-dienoic acid <=> PPi + AMP + cis-2-Methyl-5-isopropylhexa-2,5-dienoyl-CoA (rxn11668; conditional)
H2O + cis-2-Methyl-5-isopropylhexa-2,5-dienoyl-CoA <=> 3-Hydroxy-2,6-dimethyl-5-methylene-heptanoyl-CoA (rxn04274; conditional)
NAD + 3-Hydroxy-2,6-dimethyl-5-methylene-heptanoyl-CoA <=> NADH + H+ + 2,6-Dimethyl-5-methylene-3-oxo-heptanoyl-CoA (rxn04276; gapfilling)
CoA + 2,6-Dimethyl-5-methylene-3-oxo-heptanoyl-CoA <=> Propionyl-CoA + 3-Isopropylbut-3-enoyl-CoA (rxn04277; conditional)
H2O + 3-Isopropylbut-3-enoyl-CoA <=> CoA + H+ + 3-Isopropylbut-3-enoic acid (rxn04278; conditional)
H2O + NAD + trans-2-Methyl-5-isopropylhexa-2,5-dienal <=> NADH + 2 H+ + trans-2-Methyl-5-isopropylhexa-2,5-dienoic acid (rxn04271; conditional)
ATP + CoA + trans-2-Methyl-5-isopropylhexa-2,5-dienoic acid <=> PPi + AMP + trans-2-Methyl-5-isopropylhexa-2,5-dienoyl-CoA (rxn11669; conditional)
H2O + trans-2-Methyl-5-isopropylhexa-2,5-dienoyl-CoA <=> 3-Hydroxy-2,6-dimethyl-5-methylene-heptanoyl-CoA (rxn04275; conditional)
(4S)-7-Hydroxy-4-isopropenyl-7-methyl-2-oxo-oxepanone => H+ + (3S)-3-Isopropenyl-6-oxoheptanoate (rxn16228; gapfilling)
(4R)-7-Hydroxy-4-isopropenyl-7-methyl-2-oxo-oxepanone => H+ + (3R)-3-Isopropenyl-6-oxoheptanoate (rxn16229; gapfilling)

Name of this pathway: Limonene and pinene degradation